Regulon: NhaR regulon
Organism: Escherichia coli str. K-12 substr. MG1655
Source: RegPrecise 3
Regulator type: Transcription factor
Regulation mode: activator
Size: 2 genes in 1 operons
Method: comparative genomics reconstruction; positions are relative to the first gene's start codon
Biological process: Osmotic stress response
Effector: Potassium ion
Regulator family: LysR
Regulator locus tag: b0020
Regulog: NhaR - Enterobacteriales

Regulated operons:
Operon nhaA-nhaR
  Site: TCGTAAAAAACGA at -103 (score 5.1)
  nhaA (b0019): Na+/H+ antiporter
  nhaR (b0020): transcriptional activator of cation transport
